MNXR196169: beta-farnesene synthase

Reaction: diphosphate (MNXM11) + 3 H(+) (MNXM1) + (E)-beta-farnesene (MNXM735671) = farnesyl diphosphate (MNXM1363834)
Mass and charge balanced.
EC numbers: 4.2.3.47 (beta-farnesene synthase)

The same reaction in each source database:
- SABIO-RK 15498: trans,trans-Farnesyl diphosphate = Diphosphate + beta-Farnesene
